Automatic matches of the figure's words to Homo sapiens gene names (unchecked): LDHA, ME1, AARS1, ACSS2, AARS2, GLO1

Caption: a Primary sources of lactate in tumor cells. (1) Glucose, transported into the cell via glucose transporters (GLUTs), is metabolized through glycolysis to generate pyruvate, which is subsequently converted to L-lactate by LDHA. As a less utilized route, pyruvate can be converted into acetyl-CoA and enter the tricarboxylic acid (TCA) cycle, where it condenses with oxalacetate to generate citrate and support mitochondrial oxidative metabolism. (2) Glutamine, transported into cells via the alanine/serine/cysteine transporter (ASCT2), is metabolized in the mitochondria to glutamate, which is then converted to α-ketoglutarate (α-KG) that enters the TCA cycle to produce malate. In the cytosol, malate is converted to pyruvate, which is subsequently reduced to L-lactate. (3) MCT transporters facilitate the bidirectional exchange of lactate between tumor cells and the TME b Schematic representation of the enzymatic and non-enzymatic mechanisms of Kla. In the enzymatic pathway, lactyl-CoA synthetase (ASS2) converts L-lactate into L-lactyl-CoA, whose lactyl group is then transferred to Lys residues on target proteins by specific lactyl transferases (“writers”). The removal and recognition of the lactyl moiety on target proteins involve the enzymatic action of “eraser” (deacetylase) and “reader” proteins, respectively (see text for detail). KL-La can also occur directly using L-lactate as the substrate via the enzymatic activity of AARS1 and AARS2 enzymes. The non-enzymatic mechanism of K-la involves the direct transfer of the lactyl moiety from LGSH, an intermediate metabolite generated by GLO1 within the MGO detoxification pathway, to the target proteins. The highly reactive metabolite MGO can also react with a variety of protein residues, including Lys, generating the N-ε-(carboxyethyl)-lysine modification (Kce-la) on target proteins
Paper: Protein lactylation: a metabolic signal driving cancer therapy resistance. Silvia D’amico, et al. Cell Death Discov. 2026;12(NA). PMC13181098, F1
Pathway figure: Lactate production in tumor cells and mechanisms of protein lactylation
